AMPH (Homo sapiens): relations recorded in Comparative Toxicogenomics Database
Gene-to-gene relations here were derived automatically, often by joining two papers through a shared chemical. They need not mean that one gene acts on the other.

AMPH has its expression controlled by INS [PMID 28628672]; NOG [PMID 27188386].
AMPH is affected by 3-isobutyl-1-methyl-7H-xanthine [PMID 28628672]; 4-hydroxynon-2-enal [PMID 12419474]; Bisphenol B [PMID 34186270]; CGP 52608 [PMID 28238834]; aflatoxin B1 [PMID 27153756, 30157460]; all-trans-retinoic acid [PMID 21934132]; benzo[a]pyrene [PMID 27901495, 32234424]; bis(2-ethylhexyl) phthalate [PMID 31163220]; bisphenol A [PMID 28628672, 31601247]; butanal [PMID 26079696]; cyclosporin A [PMID 20106945, 27989131]; dexamethasone [PMID 25047013, 28628672]; dorsomorphin [PMID 27188386]; ethanol [PMID 20621659]; fonofos [PMID 22847954]; heroin [PMID 16710320]; hydrogen peroxide [PMID 12419474]; indometacin [PMID 28628672]; ivermectin [PMID 32959892]; methylmercury chloride [PMID 28001369]; parathion [PMID 22847954]; perfluorononanoic acid [PMID 32588087]; phenylmercury acetate [PMID 27188386]; propanal [PMID 26079696]; terbufos [PMID 22847954].
AMPH is affected by tert-butyl hydroperoxide [PMID 12419474, 15336504]; testosterone [PMID 33359661]; trichostatin A [PMID 24935251, 26272509, 27188386]; triclosan [PMID 30510588]; valproic acid [PMID 23179753, 24935251, 25979313].
AMPH is in a complex with RORA.